tryptanthrine
Rattus norvegicus, Comparative Toxicogenomics Database, MeSH C046243

Effects on cell and tissue processes:
- [Qingdai compound results in increased abundance of tryptanthrine] inhibits the reaction [[IL1B protein results in increased nitric oxide production involved in inflammatory response] which results in increased chemical synthesis of Nitric Oxide], in Hepatocytes, Cells, Cultured (PMID 32033881)
- [Qingdai compound results in increased abundance of tryptanthrine] inhibits the reaction [[IL1B protein results in increased positive regulation of nitric oxide biosynthetic process] which results in increased chemical synthesis of Nitric Oxide], in Hepatocytes, Cells, Cultured (PMID 32033881)
